TIMM13 (Homo sapiens): relations recorded in Comparative Toxicogenomics Database
Pathway Commons computed the links between genes from records about chemicals. Many just mean that two genes share a chemical or a treatment in the cited papers.

TIMM13 has its expression controlled by FGF2 [PMID 37664457].
TIMM13 is affected by Copper [PMID 20971185]; Lactic Acid [PMID 30851411]; N(alpha)-methyl-L-tryptophan [PMID 31054353]; Vitamin E [PMID 19244175]; all-trans-retinoic acid [PMID 23724009, 33167477]; amiodarone [PMID 19774075]; cadmium atom [PMID 35301059]; cisplatin [PMID 21858171]; cobalt dichloride [PMID 19376846]; doxorubicin [PMID 29803840]; ethyl methanesulfonate [PMID 23649840]; fonofos [PMID 22847954]; hydralazine [PMID 17183730]; isotretinoin [PMID 20436886]; ivermectin [PMID 32959892]; methyl methanesulfonate [PMID 23649840]; parathion [PMID 22847954]; perfluorooctanoic acid [PMID 26879310]; pinosylvin [PMID 23333577]; piroxicam [PMID 21858171]; terbufos [PMID 22847954]; valproic acid [PMID 17183730, 23179753, 29154799].